# Biosynthesis of secondary metabolites (part 22 of 29)
KEGG reference pathway map01110

Further reactions:
6'-Oxo-G418 <=> Antibiotic JI-20B. Reaction R11299: 6'-Oxo-G418 + L-Glutamate <=> Antibiotic JI-20B + 2-Oxoglutarate [EC 2.6.1.-]. Catalysed by JI-20B transaminase / epimerase (genB2, K20597).
Reaction R11301: Antibiotic JI-20B <=> Antibiotic JI-20Ba. Catalysed by JI-20B transaminase / epimerase (genB2, K20597).
Reaction R11304: Antibiotic JI-20B <=> Gentamicin C2. Catalysed by aminoglycoside phosphotransferase (genP, gntI, K20598).
Reaction R11300: Gentamicin C2 <=> Gentamicin C2a. Catalysed by JI-20B transaminase / epimerase (genB2, K20597).
2-Deoxystreptamine <=> 2'-Deamino-2'-hydroxyparomamine. Reaction R10096: UDP-glucose + 2-Deoxystreptamine <=> UDP + 2'-Deamino-2'-hydroxyparomamine [EC 2.4.1.284]. Catalysed by 2-deoxystreptamine N-acetyl-D-glucosaminyltransferase / 2-deoxystreptamine glucosyltransferase (btrM, neoD, K13550).
2'-Deamino-2'-hydroxyparomamine <=> 2'-Deamino-2'-hydroxy-6'-dehydroparomamine. Reaction R10207: 2'-Deamino-2'-hydroxyparomamine + Oxygen <=> 2'-Deamino-2'-hydroxy-6'-dehydroparomamine + Hydrogen peroxide [EC 1.1.3.-]. Catalysed by paromamine 6'-oxidase / 2'-deamino-2'-hydroxyparomamine 6'-oxidase (kanI, K20566).
2'-Deamino-2'-hydroxyparomamine <=> Kanamycin X. Reaction R10427: UDP-kanosamine + 2'-Deamino-2'-hydroxyparomamine <=> UDP + Kanamycin X [EC 2.4.1.301]. Catalysed by 2'-deamino-2'-hydroxyneamine 1-alpha-D-kanosaminyltransferase (kanE, kanM2, K20573).
Kanamycin X <=> 6'-Oxokanamycin X. Reaction R11267: Kanamycin X + Oxygen <=> 6'-Oxokanamycin X + Hydrogen peroxide [EC 1.1.3.-]. Catalysed by paromamine 6'-oxidase / 2'-deamino-2'-hydroxyparomamine 6'-oxidase (kanI, K20566).
2-Deoxy-scyllo-inosamine <=> 3-Amino-2,3-dideoxy-scyllo-inosose. Reaction R08893: 2-Deoxy-scyllo-inosamine + S-Adenosyl-L-methionine <=> 3-Amino-2,3-dideoxy-scyllo-inosose + L-Methionine + 5'-Deoxyadenosine [EC 1.1.99.38]. Catalysed by 2-deoxy-scyllo-inosamine dehydrogenase (SAM-dependent) (btrN, K13549).
2-Deoxy-scyllo-inosamine <=> 3-Amino-2,3-dideoxy-scyllo-inosose. Reaction R10130: 2-Deoxy-scyllo-inosamine + NADP+ <=> 3-Amino-2,3-dideoxy-scyllo-inosose + NADPH + H+ [EC 1.1.1.329]. Catalysed by 2-deoxy-scyllo-inosamine dehydrogenase (neoA, kanK, K13548).
Starch <=> D-Glucose 1-phosphate. Reaction R02111: Starch + Orthophosphate <=> Amylose + D-Glucose 1-phosphate [EC 2.4.1.1]. Catalysed by glycogen phosphorylase (PYG, glgP, K00688); 4-alpha-glucanotransferase (malQ, K00705); glycogen debranching enzyme (AGL, K01196); pullulanase (pulA, K01200); glycogen phosphorylase/synthase (K16153); 4-alpha-glucanotransferase (jgt, K22451).
Starch <=> Maltose + Dextrin. Reaction R02112: Starch <=> Dextrin + Maltose [EC 3.2.1.1, 3.2.1.133, 3.2.1.2]. Catalysed by alpha-amylase (AMY, amyA, K01176); beta-amylase (K01177); cyclomaltodextrinase / maltogenic alpha-amylase / neopullulanase (cd, ma, K01208); maltose alpha-D-glucosyltransferase / alpha-amylase (treS, K05343); maltogenic alpha-amylase (amyM, K05992); alpha-amylase (K07405).
Maltodextrin <=> Maltose. Reaction R11262: Maltodextrin + H2O <=> Maltose [EC 3.2.1.1, 3.2.1.133, 3.2.1.2]. Catalysed by alpha-amylase (AMY, amyA, K01176); beta-amylase (K01177); cyclomaltodextrinase / maltogenic alpha-amylase / neopullulanase (cd, ma, K01208); maltose alpha-D-glucosyltransferase / alpha-amylase (treS, K05343); maltogenic alpha-amylase (amyM, K05992); alpha-amylase (K07405).
alpha,alpha-Trehalose <=> D-Glucose. Reaction R00010: alpha,alpha-Trehalose + H2O <=> 2 D-Glucose [EC 3.2.1.28]. Catalysed by alpha,alpha-trehalase (TREH, treA, K01194); alpha,alpha-trehalase (K22934); alpha,alpha-trehalase (ATH1, K28899).
alpha,alpha-Trehalose <=> D-Glucose. Reaction R02727: alpha,alpha-Trehalose + Orthophosphate <=> D-Glucose + beta-D-Glucose 1-phosphate [EC 2.4.1.64]. Catalysed by alpha,alpha-trehalose phosphorylase (treP, K05342).
Narbomycin <=> Neopikromycin. Reaction R10626: Narbomycin + 2 Reduced ferredoxin + 2 H+ + Oxygen <=> Neopikromycin + 2 Oxidized ferredoxin + H2O [EC 1.14.15.33, 1.14.13.185]. Catalysed by pikromycin synthase (pikC, CYP107L, K16006).
Narbomycin <=> Novapikromycin. Reaction R10627: Narbomycin + 4 Reduced ferredoxin + 4 H+ + 2 Oxygen <=> Novapikromycin + 4 Oxidized ferredoxin + 2 H2O [EC 1.14.15.33, 1.14.13.185]. Catalysed by pikromycin synthase (pikC, CYP107L, K16006).
10-Deoxymethymycin <=> Neomethymycin. Reaction R06462: 10-Deoxymethymycin + 2 Reduced ferredoxin + Oxygen + 2 H+ <=> Neomethymycin + 2 Oxidized ferredoxin + H2O [EC 1.14.15.33]. Catalysed by pikromycin synthase (pikC, CYP107L, K16006).
10-Deoxymethymycin <=> Novamethymycin. Reaction R10628: 10-Deoxymethymycin + 4 Reduced ferredoxin + 4 H+ + 2 Oxygen <=> Novamethymycin + 4 Oxidized ferredoxin + 2 H2O [EC 1.14.15.33, 1.14.13.185]. Catalysed by pikromycin synthase (pikC, CYP107L, K16006).
1-Hydroxy-1,2-dihydrolycopene <=> 3,4-Dihydroanhydrorhodovibrin. Reaction R07527: 1-Hydroxy-1,2-dihydrolycopene + S-Adenosyl-L-methionine <=> 3,4-Dihydroanhydrorhodovibrin + S-Adenosyl-L-homocysteine [EC 2.1.1.210]. Catalysed by demethylspheroidene O-methyltransferase (crtF, K09846).
3,4-Dihydroanhydrorhodovibrin <=> 3',4'-Dihydrorhodovibrin. Reaction R07528: 3,4-Dihydroanhydrorhodovibrin + H2O <=> 3',4'-Dihydrorhodovibrin [EC 4.2.1.131]. Catalysed by carotenoid 1,2-hydratase (crtC, K09844).
3',4'-Dihydrorhodovibrin <=> 3,4,3',4'-Tetrahydrospirilloxanthin. Reaction R07529: 3',4'-Dihydrorhodovibrin + S-Adenosyl-L-methionine <=> 3,4,3',4'-Tetrahydrospirilloxanthin + S-Adenosyl-L-homocysteine [EC 2.1.1.210]. Catalysed by demethylspheroidene O-methyltransferase (crtF, K09846).
Spirilloxanthin <=> 2-Ketospirilloxanthin. Reaction R07525: Spirilloxanthin + 2 Oxygen + 4 Reduced ferredoxin + 4 H+ <=> 2-Ketospirilloxanthin + 3 H2O + 4 Oxidized ferredoxin [EC 1.14.15.9]. Catalysed by spheroidene monooxygenase (crtA, K09847).
2-Ketospirilloxanthin <=> 2,2'-Diketospirilloxanthin. Reaction R07526: 2-Ketospirilloxanthin + 2 Oxygen + 4 Reduced ferredoxin + 4 H+ <=> 2,2'-Diketospirilloxanthin + 3 H2O + 4 Oxidized ferredoxin [EC 1.14.15.9]. Catalysed by spheroidene monooxygenase (crtA, K09847).
Naringenin chalcone <=> 2',4,4',6'-Tetrahydroxychalcone 4'-O-glucoside. Reaction R08006: Naringenin chalcone + UDP-glucose <=> 2',4,4',6'-Tetrahydroxychalcone 4'-O-glucoside + UDP [EC 2.4.1.286]. Catalysed by chalcone 4'-O-glucosyltransferase (K21372).
2',4,4',6'-Tetrahydroxychalcone 4'-O-glucoside <=> Aureusidin 6-O-glucoside. Reaction R08008: 2',4,4',6'-Tetrahydroxychalcone 4'-O-glucoside + Oxygen <=> Aureusidin 6-O-glucoside + H2O [EC 1.21.3.6]. Catalysed by aureusidin synthase (AS1, K13079).
Naringenin <=> Eriodictyol. Reaction R02442: Naringenin + [Reduced NADPH---hemoprotein reductase] + Oxygen <=> Eriodictyol + [Oxidized NADPH---hemoprotein reductase] + H2O [EC 1.14.14.81, 1.14.14.82]. Catalysed by flavonoid 3'-monooxygenase (CYP75B1, K05280); flavonoid 3',5'-hydroxylase (CYP75A, K13083).
Eriodictyol <=> Luteolin. Reaction R03590: Eriodictyol + 2-Oxoglutarate + Oxygen <=> Luteolin + Succinate + CO2 + H2O [EC 1.14.20.5]. Catalysed by flavone synthase I (FNSI, K13077).
Eriodictyol <=> Taxifolin. Reaction R03640: Eriodictyol + 2-Oxoglutarate + Oxygen <=> Taxifolin + Succinate + CO2 [EC 1.14.11.9]. Catalysed by naringenin 3-dioxygenase (F3H, K00475).
Taxifolin <=> Quercetin. Reaction R02160: Taxifolin + 2-Oxoglutarate + Oxygen <=> Quercetin + Succinate + CO2 + H2O [EC 1.14.20.6]. Catalysed by flavonol synthase (FLS, K05278).
Quercetin <=> 3-O-Methylquercetin. Reaction R02157: S-Adenosyl-L-methionine + Quercetin <=> S-Adenosyl-L-homocysteine + 3-O-Methylquercetin [EC 2.1.1.76]. Enzyme: quercetin 3-O-methyltransferase.
Links 3-O-Methylquercetin and 3,7-Di-O-methylquercetin. Reaction R05323: S-Adenosyl-L-methionine + 3-O-Methylquercetin <=> S-Adenosyl-L-homocysteine + 3,7-Di-O-methylquercetin [EC 2.1.1.82]. Enzyme: 3-methylquercetin 7-O-methyltransferase.
Links 3,7-Di-O-methylquercetin and 3,7,4'-Tri-O-methylquercetin. Reaction R03456: S-Adenosyl-L-methionine + 3,7-Di-O-methylquercetin <=> S-Adenosyl-L-homocysteine + 3,7,4'-Tri-O-methylquercetin [EC 2.1.1.83]. Enzyme: 3,7-dimethylquercetin 4'-O-methyltransferase.
Quercetin <=> Isoquercitrin. Reaction R02158: UDP-glucose + Quercetin <=> UDP + Isoquercitrin [EC 2.4.1.91]. Catalysed by flavonol 3-O-glucosyltransferase (K10757).
Isoquercitrin <=> Rutin. Reaction R04900: Isoquercitrin + UDP-L-rhamnose <=> Rutin + UDP [EC 2.4.1.159]. Catalysed by flavonol-3-O-glucoside L-rhamnosyltransferase (FG2, K22772).
Isoquercitrin <=> Quercetin 3-O-beta-D-glucosyl-(1->2)-beta-D-glucoside. Reaction R06812: Isoquercitrin + UDP-glucose <=> Quercetin 3-O-beta-D-glucosyl-(1->2)-beta-D-glucoside + UDP [EC 2.4.1.239]. Catalysed by flavonol-3-O-glucoside/galactoside glucosyltransferase (FG3, K22794).
Quercetin <=> Myricetin. Reaction R10258: Quercetin + [Reduced NADPH---hemoprotein reductase] + Oxygen <=> Myricetin + [Oxidized NADPH---hemoprotein reductase] + H2O [EC 1.14.14.81, 1.14.13.88]. Catalysed by flavonoid 3',5'-hydroxylase (CYP75A, K13083).
Myricetin <=> Laricitrin. Reaction R06815: Myricetin + S-Adenosyl-L-methionine <=> Laricitrin + S-Adenosyl-L-homocysteine [EC 2.1.1.267]. Catalysed by flavonoid O-methyltransferase (AOMT, CROMT2, K13272).
Laricitrin <=> Syringetin. Reaction R06816: Laricitrin + S-Adenosyl-L-methionine <=> Syringetin + S-Adenosyl-L-homocysteine [EC 2.1.1.267]. Catalysed by flavonoid O-methyltransferase (AOMT, CROMT2, K13272).
Taxifolin <=> Dihydromyricetin. Reaction R03639: Taxifolin + [Reduced NADPH---hemoprotein reductase] + Oxygen <=> Dihydromyricetin + [Oxidized NADPH---hemoprotein reductase] + H2O [EC 1.14.14.81]. Catalysed by flavonoid 3',5'-hydroxylase (CYP75A, K13083).
Dihydromyricetin <=> Myricetin. Reaction R06539: Dihydromyricetin + 2-Oxoglutarate + Oxygen <=> Myricetin + Succinate + CO2 + H2O [EC 1.14.20.6]. Catalysed by flavonol synthase (FLS, K05278).
Eriodictyol <=> Pentahydroxyflavanone. Reaction R04902: Eriodictyol + [Reduced NADPH---hemoprotein reductase] + Oxygen <=> Pentahydroxyflavanone + [Oxidized NADPH---hemoprotein reductase] + H2O [EC 1.14.14.81]. Catalysed by flavonoid 3',5'-hydroxylase (CYP75A, K13083).
Pentahydroxyflavanone <=> Dihydromyricetin. Reaction R05039: Pentahydroxyflavanone + 2-Oxoglutarate + Oxygen <=> Dihydromyricetin + Succinate + CO2 [EC 1.14.11.9]. Catalysed by naringenin 3-dioxygenase (F3H, K00475).
Eriodictyol <=> Luteolin. Reaction R12279: Eriodictyol + [Reduced NADPH---hemoprotein reductase] + Oxygen <=> Luteolin + [Oxidized NADPH---hemoprotein reductase] + 2 H2O [EC 1.14.19.76]. Catalysed by flavone synthase II (CYP93B2_16, K23179); flavone synthase II (CYP93G1, K23180).
Naringenin <=> Apigenin. Reaction R02445: Naringenin + 2-Oxoglutarate + Oxygen <=> Apigenin + Succinate + CO2 + H2O [EC 1.14.20.5]. Catalysed by flavone synthase I (FNSI, K13077).
Apigenin <=> Luteolin. Reaction R06537: Apigenin + [Reduced NADPH---hemoprotein reductase] + Oxygen <=> Luteolin + [Oxidized NADPH---hemoprotein reductase] + H2O [EC 1.14.14.81, 1.14.14.82]. Catalysed by flavonoid 3'-monooxygenase (CYP75B1, K05280); flavonoid 3',5'-hydroxylase (CYP75A, K13083).
Naringenin <=> Sakuranetin. Reaction R09791: S-Adenosyl-L-methionine + Naringenin <=> S-Adenosyl-L-homocysteine + Sakuranetin [EC 2.1.1.232]. Catalysed by naringenin 7-O-methyltransferase (NOMT, K22440).
Naringenin <=> Isosakuranetin. Reaction R12213: Naringenin + S-Adenosyl-L-methionine <=> Isosakuranetin + S-Adenosyl-L-homocysteine [EC 2.1.1.231]. Catalysed by flavonoid 4'-O-methyltransferase (SOMT-2, K23053).
Naringenin <=> Apigenin. Reaction R12278: Naringenin + [Reduced NADPH---hemoprotein reductase] + Oxygen <=> Apigenin + [Oxidized NADPH---hemoprotein reductase] + 2 H2O [EC 1.14.19.76]. Catalysed by flavone synthase II (CYP93B2_16, K23179); flavone synthase II (CYP93G1, K23180).
(R)-Pantoate + beta-Alanine <=> Pantothenate. Reaction R02474: Pantothenate + H2O <=> (R)-Pantoate + beta-Alanine [EC 3.5.1.22]. Enzyme: pantothenase.
(S)-4-Hydroxymandelonitrile <=> Hydrogen cyanide. Reaction R02676: (S)-4-Hydroxymandelonitrile <=> Hydrogen cyanide + 4-Hydroxybenzaldehyde [EC 4.1.2.11]. Catalysed by hydroxymandelonitrile lyase (K08249).
L-Homoserine <=> O-Succinyl-L-homoserine. Reaction R01777: Succinyl-CoA + L-Homoserine <=> CoA + O-Succinyl-L-homoserine [EC 2.3.1.46]. Catalysed by homoserine O-acetyltransferase/O-succinyltransferase (metX, K00641); homoserine O-succinyltransferase/O-acetyltransferase (metA, K00651).
O-Succinyl-L-homoserine <=> Succinate + L-Cystathionine. Reaction R03260: O-Succinyl-L-homoserine + L-Cysteine <=> L-Cystathionine + Succinate [EC 2.5.1.48]. Catalysed by cystathionine gamma-synthase (metB, K01739).
Succinate <=> Fumarate. Reaction R00402: Succinate + NAD+ <=> Fumarate + NADH + H+ [EC 1.3.1.6]. Catalysed by NADH-dependent fumarate reductase subunit A (frdA, K18556); NADH-dependent fumarate reductase subunit C (frdC, K18558); fumarate reductase (NADH) (frd, K28482).
Succinate <=> Succinyl-CoA. Reaction R00405: ATP + Succinate + CoA <=> ADP + Orthophosphate + Succinyl-CoA [EC 6.2.1.5]. Catalysed by succinyl-CoA synthetase alpha subunit (sucD, K01902); succinyl-CoA synthetase beta subunit (sucC, K01903).
Succinate <=> Succinyl-CoA. Reaction R00406: Succinyl-CoA + (S)-Malate <=> Succinate + L-Malyl-CoA [EC 2.8.3.22]. Catalysed by succinyl-CoA:(S)-malate CoA-transferase subunit A (smtA1, K14471); succinyl-CoA:(S)-malate CoA-transferase subunit B (smtB, K14472).
Succinate <=> Succinyl-CoA. Reaction R00432: GTP + Succinate + CoA <=> GDP + Orthophosphate + Succinyl-CoA [EC 6.2.1.4]. Catalysed by succinyl-CoA synthetase alpha subunit (LSC1, K01899); succinyl-CoA synthetase beta subunit (LSC2, K01900).
Succinate <=> Succinyl-CoA. Reaction R00727: ITP + Succinate + CoA <=> IDP + Orthophosphate + Succinyl-CoA [EC 6.2.1.4]. Catalysed by succinyl-CoA synthetase alpha subunit (LSC1, K01899); succinyl-CoA synthetase beta subunit (LSC2, K01900).
Succinate <=> Fumarate. Reaction R02164: Quinone + Succinate <=> Hydroquinone + Fumarate [EC 1.3.5.1]. Catalysed by succinate dehydrogenase flavoprotein subunit (frdA, fdrA, K00233); succinate dehydrogenase (ubiquinone) flavoprotein subunit (SDHA, SDH1, K00234); succinate dehydrogenase (ubiquinone) iron-sulfur subunit (SDHB, SDH2, K00235); succinate dehydrogenase (ubiquinone) cytochrome b560 subunit (SDHC, SDH3, K00236); succinate dehydrogenase (ubiquinone) membrane anchor subunit (SDHD, SDH4, K00237); succinate dehydrogenase flavoprotein subunit (sdhA, frdA, K00239); succinate dehydrogenase iron-sulfur subunit (sdhB, frdB, K00240); succinate dehydrogenase cytochrome b subunit (sdhC, frdC, K00241); succinate dehydrogenase membrane anchor subunit (sdhD, frdD, K00242); succinate dehydrogenase flavoprotein subunit (frdA, K00244); succinate dehydrogenase iron-sulfur subunit (frdB, K00245); succinate dehydrogenase subunit C (frdC, K00246); succinate dehydrogenase subunit D (frdD, K00247); succinate dehydrogenase subunit D (sdhD, frdD, K18859); succinate dehydrogenase subunit D (sdhD, frdD, K18860); succinate dehydrogenase (ubiquinone) subunit 4 (SDH4, K25801); succinate dehydrogenase iron-sulfur subunit (frdB, fdrB, K25995); succinate dehydrogenase subunit C (frdC, fdrC, K25996).
Succinate <=> Succinyl-CoA. Reaction R10343: Succinyl-CoA + Acetate <=> Acetyl-CoA + Succinate [EC 2.8.3.18]. Catalysed by succinyl-CoA:acetate CoA-transferase (aarC, cat1, K18118).
Succinate <=> Fumarate. Reaction R10660: Fumarate + Coenzyme M + Coenzyme B <=> Succinate + Coenzyme M 7-mercaptoheptanoylthreonine-phosphate heterodisulfide [EC 1.3.4.1]. Catalysed by fumarate reductase (CoM/CoB) subunit A (tfrA, K18209); fumarate reductase (CoM/CoB) subunit B (tfrB, K18210).
Succinate <=> Fumarate. Reaction R13137: Succinate + 2 Ferricytochrome c <=> Fumarate + 2 Ferrocytochrome c [EC 1.3.2.4]. Catalysed by fumarate reductase (cytochrome) (fccA, fcc3, K26318).
O-Phospho-L-homoserine <=> L-Cystathionine. Reaction R13363: O-Phospho-L-homoserine + L-Cysteine <=> L-Cystathionine + Orthophosphate [EC 2.5.1.160]. Catalysed by plant cystathionine gamma-synthase (CGS1, K27857).
L-Threonine <=> Glycine. Reaction R00751: L-Threonine <=> Glycine + Acetaldehyde [EC 4.1.2.48, 4.1.2.5]. Catalysed by threonine aldolase (ltaE, THA, K01620).
L-Threonine <=> 2-Oxobutanoate. Reaction R00996: L-Threonine <=> 2-Oxobutanoate + Ammonia [EC 4.3.1.19]. Catalysed by threonine dehydratase (ilvA, tdcB, K01754); L-serine/L-threonine ammonia-lyase (SDS, SDH, K17989).
Links Dihydrokalafungin and Dihydrokalafungin dihydroquinone form. Reaction R09312: Dihydrokalafungin + NADH + H+ <=> Dihydrokalafungin dihydroquinone form + NAD+.
Dihydrokalafungin dihydroquinone form <=> DHKred-OH. Reaction R09313: Dihydrokalafungin dihydroquinone form + Reduced FMN + Oxygen <=> DHKred-OH + FMN + H2O [EC 1.14.14.-]. Catalysed by two-component flavin-dependent monooxygenase (actVA5, K14630).
Paspaline <=> Paspaline B. Reaction R10371: Paspaline + 2 NADPH + 2 H+ + 2 Oxygen <=> Paspaline B + 2 NADP+ + 3 H2O [EC 1.14.13.-]. Catalysed by cytochrome P450 monooxygenase (PAXP, ATMP, K18388); cytochrome P450 monooxygenase (LTMP, TERP, K18392).
Paspaline B <=> 12-Demethyl-11,12-dehydropaspaline. Reaction R10356: Paspaline B + NADPH + H+ + Oxygen <=> 12-Demethyl-11,12-dehydropaspaline + NADP+ + H2O + Formate [EC 1.14.13.-]. Catalysed by cytochrome P450 monooxygenase (PAXP, ATMP, K18388); cytochrome P450 monooxygenase (LTMP, TERP, K18392).
12-Demethyl-11,12-dehydropaspaline <=> beta-PC-M6. Reaction R10357: 12-Demethyl-11,12-dehydropaspaline + Oxygen + NADPH + H+ <=> beta-PC-M6 + NADP+ + H2O [EC 1.14.13.-]. Catalysed by cytochrome P450 monooxygenase (PAXP, ATMP, K18388).
beta-PC-M6 <=> 13-Desoxypaxilline. Reaction R10358: beta-PC-M6 + Oxygen + NADPH + H+ <=> 13-Desoxypaxilline + NADP+ + 2 H2O [EC 1.14.13.-]. Catalysed by cytochrome P450 monooxygenase (PAXP, ATMP, K18388).
13-Desoxypaxilline <=> Paxilline. Reaction R10359: 13-Desoxypaxilline + NADPH + H+ + Oxygen <=> Paxilline + NADP+ + H2O [EC 1.14.13.-]. Catalysed by cytochrome P450 monooxygenase (PAXQ, ATMQ, K18389).
Paxilline <=> 21,22-Diprenylpaxilline. Reaction R10360: Paxilline + 2 Dimethylallyl diphosphate <=> 21,22-Diprenylpaxilline + 2 Diphosphate. Catalysed by dimethylallyldiphosphate transferase (PAXD, K18390).
13-Desoxypaxilline <=> Paspalicine. Reaction R10361: 13-Desoxypaxilline + NADPH + Oxygen + H+ <=> Paspalicine + NADP+ + 2 H2O. Catalysed by cytochrome P450 monooxygenase (PAXQ, ATMQ, K18389).
Paspalicine <=> Paspalinine. Reaction R10362: Paspalicine + Oxygen + NADPH + H+ <=> Paspalinine + NADP+ + H2O [EC 1.14.13.-]. Catalysed by cytochrome P450 monooxygenase (PAXQ, ATMQ, K18389).
Paspalinine <=> Aflatrem. Reaction R10365: Paspalinine + Dimethylallyl diphosphate <=> Aflatrem + Diphosphate [EC 2.5.1.-]. Catalysed by dimethylallyldiphosphate transferase (ATMD, K18391).
12-Demethyl-11,12-dehydropaspaline <=> Terpendole I. Reaction R10379: 12-Demethyl-11,12-dehydropaspaline + 3 Oxygen + 3 NADPH + 3 H+ <=> Terpendole I + 3 NADP+ + 3 H2O [EC 1.14.13.-]. Catalysed by cytochrome P450 monooxygenase (LTMQ, TERQ, K18393).
Terpendole I <=> 20,21-Diprenylterpendole I. Reaction R10369: Terpendole I + 2 Dimethylallyl diphosphate <=> 20,21-Diprenylterpendole I + 2 Diphosphate. Catalysed by dimethylallyldiphosphate transferase (LTME, K18394).
20,21-Diprenylterpendole I <=> Lolitriol. Reaction R10367: 20,21-Diprenylterpendole I + 3 Oxygen + 3 NADPH + 3 H+ <=> Lolitriol + 3 NADP+ + 4 H2O [EC 1.14.13.-]. Catalysed by cytochrome P450 monooxygenase (LTMJ, K18395).
Lolitriol <=> Lolitrem E. Reaction R10370: Lolitriol + Dimethylallyl diphosphate <=> Lolitrem E + Diphosphate [EC 2.5.1.-]. Catalysed by dimethylallyldiphosphate transferase (LTMF, K18396).
Lolitrem E <=> Lolitrem B. Reaction R10368: Lolitrem E + NADPH + Oxygen + H+ <=> Lolitrem B + NADP+ + 2 H2O [EC 1.14.21.-]. Catalysed by cytochrome P450 monooxygenase (LTMK, K18397).
Terpendole I <=> Terpendole J. Reaction R10380: Terpendole I + Dimethylallyl diphosphate <=> Terpendole J + Diphosphate [EC 2.5.1.-]. Catalysed by dimethylallyldiphosphate transferase (LTMF, K18396).
Terpendole J <=> Terpendole C. Reaction R10381: Terpendole J + NADPH + Oxygen + H+ <=> Terpendole C + NADP+ + 2 H2O [EC 1.14.21.-]. Catalysed by cytochrome P450 monooxygenase (LTMK, K18397).
Reaction R10382: Terpendole C <=> Terpendole K.
Terpendole C <=> 20,21-Diprenylterpendole C. Reaction R10383: Terpendole C + 2 Dimethylallyl diphosphate <=> 20,21-Diprenylterpendole C + 2 Diphosphate. Catalysed by dimethylallyldiphosphate transferase (LTME, K18394).
20,21-Diprenylterpendole C <=> Lolitrem B. Reaction R10694: 20,21-Diprenylterpendole C + 3 Oxygen + 3 NADPH + 3 H+ <=> Lolitrem B + 3 NADP+ + 4 H2O [EC 1.14.13.-]. Catalysed by cytochrome P450 monooxygenase (LTMJ, K18395).
Terpendole J <=> 20,21-Diprenylterpendole J. Reaction R10384: Terpendole J + 2 Dimethylallyl diphosphate <=> 20,21-Diprenylterpendole J + 2 Diphosphate. Catalysed by dimethylallyldiphosphate transferase (LTME, K18394).
20,21-Diprenylterpendole J <=> Lolitrem E. Reaction R10692: 20,21-Diprenylterpendole J + 3 Oxygen + 3 NADPH + 3 H+ <=> Lolitrem E + 3 NADP+ + 4 H2O [EC 1.14.13.-]. Catalysed by cytochrome P450 monooxygenase (LTMJ, K18395).
Paspaline <=> Terpendole E. Reaction R10373: Paspaline + Oxygen + NADPH + H+ <=> Terpendole E + NADP+ + H2O [EC 1.14.13.-]. Catalysed by cytochrome P450 monooxygenase (LTMQ, TERQ, K18393).
Terpendole E <=> 13-Desoxyterpendole I. Reaction R10376: Terpendole E + 4 NADPH + 4 Oxygen + 4 H+ <=> 13-Desoxyterpendole I + Formate + 4 NADP+ + 5 H2O [EC 1.14.13.-]. Catalysed by cytochrome P450 monooxygenase (LTMP, TERP, K18392).
13-Desoxyterpendole I <=> Terpendole I. Reaction R10366: 13-Desoxyterpendole I + NADPH + H+ + Oxygen <=> Terpendole I + NADP+ + H2O [EC 1.14.13.-]. Catalysed by cytochrome P450 monooxygenase (LTMQ, TERQ, K18393).
Reaction R10405: Terpendole E <=> Terpendole G.
Reaction R10406: Terpendole G <=> Terpendole B.
Reaction R10571: Terpendole B <=> 13-Desoxyterpendole I.
Reaction R09904: dTDP-4-oxo-6-deoxy-D-glucose <=> dTDP-3-dehydro-6-deoxy-alpha-D-galactopyranose [EC 5.3.2.3]. Catalysed by TDP-4-oxo-6-deoxy-alpha-D-glucose-3,4-oxoisomerase (fdtA, K20679).
Links dTDP-3,4-dioxo-2,6-dideoxy-D-glucose and Maltol. Reaction R06443: dTDP-3,4-dioxo-2,6-dideoxy-D-glucose <=> Maltol + dTDP.
Reaction R11470: dTDP-4-oxo-2,6-dideoxy-D-allose <=> dTDP-4-deoxy-4-thio-alpha-D-digitoxose. Catalysed by C-S lyase (calS4, K21330).
dTDP-3-amino-2,3,6-trideoxy-4-keto-D-glucose <=> dTDP-3-amino-2,3,6-trideoxy-C-methyl-D-erythro-hexopyranos-4-ulose. Reaction R06627: dTDP-3-amino-2,3,6-trideoxy-4-keto-D-glucose + S-Adenosyl-L-methionine <=> dTDP-3-amino-2,3,6-trideoxy-C-methyl-D-erythro-hexopyranos-4-ulose + S-Adenosyl-L-homocysteine. Catalysed by methylation protein EvaC (evaC, K16437).
Reaction R06628: dTDP-3-amino-2,3,6-trideoxy-C-methyl-D-erythro-hexopyranos-4-ulose <=> dTDP-L-4-oxovancosamine [EC 5.1.3.-]. Catalysed by 5-epimerase (evaD, eryBVII, K16438).
dTDP-L-4-oxovancosamine <=> dTDP-L-epivancosamine. Reaction R06629: dTDP-L-4-oxovancosamine + NADPH + H+ <=> dTDP-L-epivancosamine + NADP+. Catalysed by reductase EvaE (evaE, K16439).
Reaction R06630: dTDP-L-4-oxovancosamine <=> dTDP-L-vancosamine. Catalysed by reductase VcaE (vcaE, K18836).
Reaction R11138: dTDP-3-amino-2,3,6-trideoxy-4-keto-D-glucose <=> dTDP-3-amino-4-oxo-2,3,6-trideoxy-L-allose. Catalysed by 5-epimerase (evaD, eryBVII, K16438).
Reaction R11139: dTDP-3-amino-4-oxo-2,3,6-trideoxy-L-allose <=> dTDP-L-ristosamine. Catalysed by dTDP-3-amino-4-oxo-2,3,6-trideoxy-L-allose reductase (staK, K20085).
